MNXR178573: RXN4KF-197.c

Reaction: (+)-phytocassane D (MNXM114781) = ent-cassa-12,15-diene-2beta,3beta-diol-11-one (MNXM116118)
Not balanced or not checked.
Compounds:
- (+)-phytocassane D (MNXM114781; chebi:72669), C20H28O3, charge 0, SMILES C=CC1=CC(=O)[C@@H]2[C@H](CC[C@@H]3C(C)(C)[C@H](O)C(=O)C[C@@]23C)[C@@H]1C
- ent-cassa-12,15-diene-2beta,3beta-diol-11-one (MNXM116118; metacycM:CPD-16676), C20H30O3, charge 0, SMILES C=CC1=CC(=O)[C@@H]2C(CC[C@@H]3C(C)(C)[C@H](O)[C@H](O)C[C@@]23C)[C@@H]1C

The same reaction in each source database:
- ModelSEED rxn28856 (RXN4KF-197.c): ent-cassa-12,15-diene-2,3alpha-ol-11-keto = 2 H+ + phytocassane D
